FHL5 (four and a half LIM domains 5)
Signalling relations curated in SPIKE. Organism: Homo sapiens.

Interacts with: CREM (IP) [PMID 16713569]; DNAL4 (IP) [PMID 16713569]; CREB1 (IP) [PMID 16713569]; COIL (IP) [PMID 16713569]; FHL2 (IP) [PMID 16713569]; KIF17 (IP) [PMID 16713569]